Exchange/demand reaction in Pseudomonas aeruginosa PAO1
Subsystem of Published model iMO1056, a genome-scale metabolic model of Pseudomonas aeruginosa PAO1. It holds 1 reaction.
The model file names no subsystems; reactions are grouped by the subsystem or pathway that their identifiers have in BiGG, VMH, KEGG or MetaCyc, so a group may be only a fragment of its pathway.

Boundary reactions, cytosol, closed by default: Biotin.